Voltage-dependent T-type calcium channel subunit alpha-1I (gene CACNA1I, UniProt Q9P0X4, HMDBP07497, locus 22q13.1); also called Ca(v)3.3, Voltage-gated calcium channel subunit alpha Cav3.3

Organism: Homo sapiens
Location: Membrane; Multi-pass membrane protein
General function: Involved in ion channel activity
Specific function: Voltage-sensitive calcium channels (VSCC) mediate the entry of calcium ions into excitable cells and are also involved in a variety of calcium-dependent processes, including muscle contraction, hormone or neurotransmitter release, gene expression, cell motility, cell division and cell death. Isoform alpha-1I gives rise to T-type calcium currents. T-type calcium channels belong to the "low-voltage activated (LVA)" group and are strongly blocked by nickel and mibefradil. A particularity of this type of channels is an opening at quite negative potentials, and a voltage-dependent inactivation. T-type channels serve pacemaking functions in both central neurons and cardiac nodal cells and support calcium signaling in secretory cells and vascular smooth muscle. They may also be involved in the modulation of firing patterns of neurons which is important for information processing as well as in cell growth processes. Gates in voltage ranges similar to, but higher than alpha 1G or alpha 1H
Domains: Ion_trans (PF00520)

Associated metabolites
Calcium; Verapamil; Cinnarizine (PMID 3530295, 1281221); Paramethadione (PMID 17139284, 17016423); O-Desmethylverapamil (D-702) (PMID 17139284, 17016423); Zonisamide (PMID 20001433, 18433351, 14704463, 20025128, 19948168, 15511691, 14965331, 20502722, 19557119, 17762320); Flunarizine (PMID 17139284, 17016423, 19582593, 11784784); Mibefradil

Gene Ontology
Component: macromolecular complex; voltage-gated calcium channel complex; calcium channel complex; cation channel complex; ion channel complex; integral to membrane; intrinsic to membrane; cell part; membrane part; protein complex; membrane
Function: cation channel activity; voltage-gated calcium channel activity; calcium channel activity; transporter activity; ion channel activity; ion transmembrane transporter activity; substrate-specific transmembrane transporter activity; transmembrane transporter activity
Process: transmembrane transport; transport; di-, tri-valent inorganic cation transport; divalent metal ion transport; calcium ion transport; cation transport; ion transport; establishment of localization

References
PMID 10591208, PMID 10574461, PMID 10454147, PMID 10749850, PMID 12080115, PMID 16740636